Protein-to-protein subnetworks involved in prolactin, leptin, BDNF, and neurotrophin signaling pathways in CD4+ lymphocytes
Possible Role of Correlation Coefficients and Network Analysis of Multiple Intracellular Proteins in Blood Cells of Patients with Bipolar Disorder in Studying the Mechanism of Lithium Responsiveness: A Proof-Concept Study. Keming Gao, et al. J Clin Med. 2024 Mar;13(5). PMC10935410, F4

Protein-to-protein subnetworks involved in prolactin, leptin, BDNF, and neurotrophin signaling pathways in CD4+ lymphocytes. Note: The color of the nodes represents the magnitude of differences in protein expression levels between lithium non-responders and responders at the baseline as measured with the log2⁡(the average of MFR of Respondersthe average of MFR of Non-Responders). A positive value is indicative of a higher level of protein expression in lithium responders relative to non-responders. A negative value is indicative of a lower level of protein expression in lithium responders relative to non-responders. The white nodes are proteins that were not measured in the current study, but they are on the shortest paths between pairs of proteins that are included in the study. Abbreviations: BCL2: B-cell lymphoma 2; BDNF: Brain-derived neurotrophic factor; CALM1: calcium-modulated protein; FYN: a tyrosine kinase belongs to the Src family of tyrosine kinases including src, fyn, and yes; GSK3B: Glycogen synthase kinase 3 beta; IRS2: insulin receptor substrate; MTOR: Mammalian target of rapamycin; NFKB1: nuclear factor NFkB p65 subunit. (A) Neurotrophin signaling pathway; (B) BDNF Signaling Pathway; (C) Leptin Signaling Pathway; (D) Prolactin Signaling Pathway

Text mining of the figure suggests these Homo sapiens genes: BAD, RAF1, YWHAG, YWHAE, BCL2, HRAS, PTPN1, PIK3R1, GSK3B, IRS2, GRB2, BAX, AKT1, TP53, PRKCD, IRS1, NTRK2, BDNF, NFKB1, STAT5B, FYN, PTPN11, SHC1, ESR1, SRC, CCND1, ERBB2, RELA, PTK2, ABL1, MTOR, MAPT, STAT3, CHUK, NCOA1, YWHAZ, VAV1, SYN1, PTPN6
